MNXR186801: reaction in the MetaNetX namespace

Reaction: isotrichodiol + Reduced flavin + O2 = isotrichotriol + Flavin + H2O
Not balanced or not checked.

The same reaction in each source database:
- ModelSEED rxn46306: O2 + Reduced flavin + isotrichodiol = H2O + H+ + Flavin + isotrichotriol
